Category: Gelsolin/villins
Organism: Homo sapiens
Source: HGNC, mainclass

Members (8):
AVIL, CAPG, FLII, GSN, SCIN, SVIL, VIL1, VILL